4-OH-2',3,3',4',5'-pentachlorobiphenyl
Xenopus laevis, Comparative Toxicogenomics Database, MeSH C501474

Interactions in context:
- 4-OH-2',3,3',4',5'-pentachlorobiphenyl inhibits the reaction [Triiodothyronine results in increased expression of KLF9.L mRNA] (PMID 21523860)
- 4-OH-2',3,3',4',5'-pentachlorobiphenyl inhibits the reaction [Triiodothyronine results in increased expression of MMP13 mRNA] (PMID 21523860)
- 4-OH-2',3,3',4',5'-pentachlorobiphenyl inhibits the reaction [Triiodothyronine results in increased expression of THRB mRNA] (PMID 21523860)
